Organism: Homo sapiens
Source: CollecTRI
Content: signed transcription factor to target gene interactions collected from curated and text-mined resources

Activated targets (1):
- FOS (Fos proto-oncogene, AP-1 transcription factor subunit): ExTRI, NTNU curated; PMID 10544264

Targets with no sign in the literature, counted as activated by default (3):
- RAP1A (RAP1A, member of RAS oncogene family): ExTRI; PMID 2685561
- NR3C1 (nuclear receptor subfamily 3 group C member 1): HTRI; PMID 2026589
- RHOA (ras homolog family member A): ExTRI; PMID 12429740, 15102857, 16707504

Transcription factor: ARHGAP35 (Rho GTPase activating protein 35)
